Regulog: ROP_32700 - Nocardiaceae
Species: Nocardiaceae
Database: RegPrecise 3
Regulator family: GntR/Others
Regulator type: Transcription factor
Genomes: Rhodococcus sp. RHA1 (6 genes); Rhodococcus opacus B4 (6 genes)
Most common sites: CCATGTTAAACGATC, GATCGTTGAACGATT, AATCGTTCAACGATC, GATCGTTTAACATGG

Regulated gene orthologs, most conserved first:
- COG2814 (Major facilitator superfamily transporter): 2 of 2 genomes (RHA1_ro03476, ROP_32690)
- COG4336 (hypothetical protein possibly connected to lactam utilization and allophanate hydrolase): 2 of 2 genomes (RHA1_ro03475, ROP_32680)
- COG1540 (Uncharacterized proteins, homologs of lactam utilization protein B): 2 of 2 genomes (RHA1_ro03474, ROP_32670)
- alhA (Putative allophanate hydrolase 2, subunit 1 (EC 3.5.1.54)): 2 of 2 genomes (RHA1_ro03473, ROP_32660)
- alhB (Putative allophanate hydrolase 2, subunit 2 (EC 3.5.1.54)): 2 of 2 genomes (RHA1_ro03472, ROP_32650)
- ROP_32700 (Transcriptional regulator, GntR family): 2 of 2 genomes (RHA1_ro03477, ROP_32700)
